A lipid-related gene of Danio rerio (LIPID MAPS Proteome Database).

Disruption Phenotype: disrupted formation of the primitive heart tube. {ECO:0000269 PubMed:19062281}.
Function: Sphingolipid transporter required for migration of myocardial precursors. Transports sphingosine 1-phosphate (S1P), a secreted lipid mediator that plays critical roles in cardiovascular, immunological, and neural development and function. Mediates the export of S1P from cells in the extraembryonic yolk syncytial layer (YSL), thereby regulating myocardial precursor migration. {ECO:0000269 PubMed:19062281, ECO:0000269 PubMed:19074308}.
Similarity: Belongs to the major facilitator superfamily. Spinster (TC 2.A.1.49) family. {ECO:0000305}.
Subcellular Location: Membrane {ECO:0000305}; Multi-pass membrane protein {ECO:0000305}.
GO process: lipid transport (IEA); transmembrane transport (IEA)
GO component: integral component of membrane (IEA)
Domains: Major facilitator superfamily; Major facilitator superfamily domain

The entry described above is spns2, spinster homolog 2 (Drosophila) (Danio rerio).